Curated chemical-gene interactions, Comparative Toxicogenomics Database
Organism: organism not stated

The compound results in decreased activity of protein:
- ALOX5 (PMID 21341744)

Compound: N-(3-phenoxycinnamyl)acetohydroxamic acid (MeSH C056614)
